Curated chemical-gene interactions, Comparative Toxicogenomics Database
Organism: Rattus norvegicus

Interactions in context:
- [cocoa butter co-treated with the compound co-treated with Cholesterol] results in increased expression of ALB protein (PMID 26606054)
- [cocoa butter co-treated with the compound co-treated with Cholesterol] results in increased expression of CCL2 mRNA (PMID 26606054)
- [cocoa butter co-treated with the compound co-treated with Cholesterol] results in increased expression of CST3 protein (PMID 26606054)
- [cocoa butter co-treated with the compound co-treated with Cholesterol] results in increased expression of CYBB mRNA (PMID 26606054)
- [1,2-dilauroylphosphatidylcholine co-treated with 1,2-oleoylphosphatidylcholine co-treated with Phosphatidylserines co-treated with the compound] results in increased activity of CYP3A2 protein (PMID 1627548)
- [cocoa butter co-treated with the compound co-treated with Cholesterol] results in increased expression of FABP1 protein (PMID 26606054)
- [cocoa butter co-treated with the compound co-treated with Cholesterol] results in increased expression of GPX2 mRNA (PMID 26606054)
- [cocoa butter co-treated with the compound co-treated with Cholesterol] results in increased expression of HAVCR1 mRNA (PMID 26606054)
- [cocoa butter co-treated with the compound co-treated with Cholesterol] results in increased expression of HIF1A mRNA (PMID 26606054)
- [cocoa butter co-treated with the compound co-treated with Cholesterol] results in increased expression of HMOX1 mRNA (PMID 26606054)
- [cocoa butter co-treated with the compound co-treated with Cholesterol] results in increased expression of IL1B mRNA (PMID 26606054)
- [cocoa butter co-treated with the compound co-treated with Cholesterol] results in increased expression of NAGLU protein (PMID 26606054)
- [cocoa butter co-treated with the compound co-treated with Cholesterol] results in decreased expression of NPHS1 mRNA (PMID 26606054)
- [cocoa butter co-treated with the compound co-treated with Cholesterol] results in increased expression of S100A8 mRNA (PMID 26606054)
- [cocoa butter co-treated with the compound co-treated with Cholesterol] results in increased expression of TGFB1 mRNA (PMID 26606054)
- [cocoa butter co-treated with the compound co-treated with Cholesterol] results in increased expression of TLR4 mRNA (PMID 26606054)
- [cocoa butter co-treated with the compound co-treated with Cholesterol] results in increased expression of TNF mRNA (PMID 26606054)
- [cocoa butter co-treated with the compound co-treated with Cholesterol] results in increased expression of VCAM1 mRNA (PMID 26606054)

Effects on cell and tissue processes:
- [cocoa butter co-treated with the compound co-treated with Cholesterol] results in increased cell population proliferation, in Mesangial Cells (PMID 26606054)

Compound: Sodium Cholate (MeSH D020358)
